Caption: Hypertonicity boosts cytotoxicity of SMAC mimetics. Left side: SM trigger degradation of cIAP and thereby abolishes ubiquitination and subsequent proteasomal degradation of NIK. Increase in NIK levels results in non-canonical activation of the NFκB pathway and transcription of target genes such as TNF. In the absence of cIAP1/2, autocrine TNF secretion induces cell death via TNFR1. Right side: Under hypertonic conditions, SM also deplete cIAP1/2 and enable non-canonical NFκB activation, TNF release and TNFR1-induced cell death. Additionally, establishing an osmotic pressure gradient activates NFAT5, a vitally important transcription factor for a cell’s adaptive response to hyperosmotic stress. NFAT5 also triggers TNF transcription, which may restore SM cytotoxicity in cancer cells lacking autocrine SM-induced TNF production. RSC, receptor signaling complex
Paper: Hyperosmotic stress enhances cytotoxicity of SMAC mimetics. Sebastian Bittner, et al. Cell Death Dis. 2017 Aug;8(8):e2967. PMC5596546, Figure 8
Pathway figure: Hypertonicity boosts cytotoxicity of SMAC mimetics
